Organism: Cupriavidus metallidurans (strain ATCC 43123 / DSM 2839 / NBRC 102507 / CH34) (Ralstonia metallidurans)

Member: Fructose-1,6-bisphosphatase class 1 1, gene fbp1 (Rmet_0875), UniProt Q1LQ15, EC 3.1.3.11
  beta-D-fructose 1,6-bisphosphate + H2O = beta-D-fructose 6-phosphate + phosphate [RHEA:11064]
  Cofactors: Mg(2+)
  Location: Cytoplasm
  Evidence for the pathway: by sequence model
Member: Fructose-1,6-bisphosphatase class 1 2, gene fbp2 (Rmet_1511), UniProt Q1LN82, EC 3.1.3.11
  beta-D-fructose 1,6-bisphosphate + H2O = beta-D-fructose 6-phosphate + phosphate [RHEA:11064]
  Cofactors: Mg(2+)
  Location: Cytoplasm
  Evidence for the pathway: by sequence model
Member: Glucose-6-phosphate isomerase, gene pgi (Rmet_1879), UniProt Q1LM68, EC 5.3.1.9
  alpha-D-glucose 6-phosphate = beta-D-fructose 6-phosphate [RHEA:11816]
  Location: Cytoplasm
  Evidence for the pathway: by sequence model

Pathway: gluconeogenesis (carbohydrate biosynthesis) in Cupriavidus metallidurans (strain ATCC 43123 / DSM 2839 / NBRC 102507 / CH34) (Ralstonia metallidurans).
